# C1c-C5a:N1a+*-*+O5a:C1b+C8y-C1b+C8y
KEGG reaction class RC03429 (atom-type changes at the reaction centre, the different atoms and the matched atoms)

Substrate-product pairs
  (S)-beta-Tyrosyl-[pcp] / 3-(4-Hydroxyphenyl)-3-oxopropanoyl-[pcp]

Reactions
  (S)-beta-Tyrosyl-[pcp] <=> 3-(4-Hydroxyphenyl)-3-oxopropanoyl-[pcp] (R11369)

Pathways
  Biosynthesis of enediyne antibiotics (rn01059)
  Metabolic pathways (rn01100)
  Biosynthesis of secondary metabolites (rn01110)

Orthologs
  PLP-dependent transaminase (K21188)
